Organism: Staphylococcus haemolyticus (strain JCSC1435)

Member: Pyridoxal 5'-phosphate synthase subunit PdxS, gene pdxS (SH2490), UniProt Q4L3H8, EC 4.3.3.6
  aldehydo-D-ribose 5-phosphate + D-glyceraldehyde 3-phosphate + L-glutamine = pyridoxal 5'-phosphate + L-glutamate + phosphate + 3 H2O + H(+) [RHEA:31507]
  Function: Catalyzes the formation of pyridoxal 5'-phosphate from ribose 5-phosphate (RBP), glyceraldehyde 3-phosphate (G3P) and ammonia. The ammonia is provided by the PdxT subunit. Can also use ribulose 5-phosphate and dihydroxyacetone phosphate as substrates, resulting from enzyme-catalyzed isomerization of RBP and G3P, respectively.
  Evidence for the pathway: by sequence model
Member: Pyridoxal 5'-phosphate synthase subunit PdxT, gene pdxT (SH2489), UniProt Q4L3H9, EC 4.3.3.6, 3.5.1.2
  aldehydo-D-ribose 5-phosphate + D-glyceraldehyde 3-phosphate + L-glutamine = pyridoxal 5'-phosphate + L-glutamate + phosphate + 3 H2O + H(+) [RHEA:31507]
  L-glutamine + H2O = L-glutamate + NH4(+) [RHEA:15889]
  Function: Catalyzes the hydrolysis of glutamine to glutamate and ammonia as part of the biosynthesis of pyridoxal 5'-phosphate. The resulting ammonia molecule is channeled to the active site of PdxS.
  Evidence for the pathway: by sequence model

Pathway: pyridoxal 5'-phosphate biosynthesis (cofactor biosynthesis) in Staphylococcus haemolyticus (strain JCSC1435).
